Organism: Homo sapiens

Steps in order:

Reaction 1: POLI simultaneously binds REV1 and monoUb:K164-PCNA at damaged DNA
DNA polymerase iota (POLI) is recruited to DNA damage sites through its interaction with PCNA and REV1. POLI has a functional PIP box in the C-terminus and two ubiquitin binding motifs (UBMs). The PIP box and UBMs are responsible for POLI binding to monoubiquitinated PCNA (MonoUb:K164-PCNA) (Bienko et al. 2005, Haracska et al. 2005, Bomar et al. 2010). The interaction between POLI and the C-terminus of REV1 is evolutionarily conserved (Kosarek et al. 2003, Guo et al. 2003, Ohashi et al. 2004). Since REV1 and POLI likely cooperate in the bypass of bulky DNA lesions (Yang et al. 2003) and the DNA polymerase zeta complex (POLZ) is needed for extension of nucleotides incorporated by POLI (Johnson et al. 2000), it is plausible that POLI forms a quaternary complex with REV1 and POLZ, as shown for POLK and proposed for other Y family DNA polymerases (Xie et al. 2012).
Inputs: POLI:Mg2+ + POLZ + REV1 + MonoUb:K164-PCNA:RPA:RFC:EtAD-DNA Template,Gamma-HOPdG-DNA Template
Outputs: POLI:REV1:POLZ:MonoUb:K164-PCNA:RPA:RFC:EtAD-DNA Template,Gamma-HOPdG-DNA Template
Location: nucleoplasm
Where:
  POLI:Mg2+ = complex of POLI, Mg2+
  POLZ = complex of REV3L, MAD2L2
  MonoUb:K164-PCNA:RPA:RFC:EtAD-DNA Template,Gamma-HOPdG-DNA Template = complex of EtAD-DNA Template,Gamma-HOPdG-DNA Template, MonoUb:K164-PCNA:RPA:RFC
  EtAD-DNA Template,Gamma-HOPdG-DNA Template = any of EtAD-DNA Template, Gamma-HOPdG-DNA Template
  MonoUb:K164-PCNA:RPA:RFC = complex of RPA heterotrimer, RFC Heteropentamer, MonoUb:K164-PCNA homotrimer
  RPA heterotrimer = complex of RPA2, RPA1, RPA3
  RFC Heteropentamer = complex of RFC3, RFC1, RFC5, RFC2, RFC4
  MonoUb:K164-PCNA homotrimer = complex of 2 PCNA, MonoUb:K164-PCNA
  MonoUb:K164-PCNA = complex of MonoUb-K164-PCNA, Ubiquitin
  MonoUb-K164-PCNA: with ubiquitinylated lysine at 164
  Ubiquitin = any of RPS27A(1-76), UBA52(1-76), UBB(1-76), UBB(77-152), UBB(153-228), UBC(1-76), UBC(77-152), UBC(153-228), UBC(229-304), UBC(305-380), UBC(381-456), UBC(457-532), UBC(533-608), UBC(609-684)
  POLI:REV1:POLZ:MonoUb:K164-PCNA:RPA:RFC:EtAD-DNA Template,Gamma-HOPdG-DNA Template = complex of POLI:Mg2+, POLZ, REV1, MonoUb:K164-PCNA:RPA:RFC:EtAD-DNA Template,Gamma-HOPdG-DNA Template
PMID: 14657033, 12584190, 18242152, 20159559, 16357261, 15189446, 10984059, 15657443
Follows, from another pathway: RAD18:UBE2B or RBX1:CUL4:DDB1:DTL monoubiquitinates PCNA
Followed by: step 2

Reaction 2: POLI incorporates dNMP opposite to damaged DNA base
DNA polymerase iota (POLI) has an active site that favours Hoogsteen base pairing instead of Watson-Crick base pairing. POLI has the highest efficiency and fidelity in incorporating dTTP opposite to a template adenine (A). The active site of POLI causes the template A to rotate about its glycosidic bond and acquire a syn conformation. The hydrogen bonds are then established between the Hoogsteen edge of the template A in syn conformation (N7 and N6) and the Watson-Crick edge of dTMP (N3 and O4), which remains in anti conformation. POLI shows lower efficiency in incorporating dCTP opposite the template guanine (G) (Nair et al. 2004).
Hoogsteen base pairing and rotation of template purines from anti to syn conformation serves as a mechanism to displace adducts on template G or template A that interfere with DNA replication, as is the case with gamma-hydroxy-1,N2-propano-2'deoxyguanosine (gamma-HOPdG), or to allow base pairing of damaged purines with a disrupted Watson-Crick edge but an intact Hoogsteen edge, as is the case with 1,N6-ethenodeoxyadenosine (EtAD) (Nair et al. 2006).
Gamma-HOPdG is formed when acrolein, an alpha,beta-unsaturated aldehyde generated as an end product of lipid peroxidation or oxidation of polyamines, reacts with the N2 of guanine, leading to formation of a cyclic adduct. POLI incorporates dCMP opposite gamma-HOPdG as efficiently as opposite an undamaged G (Washington et al. 2004). EtAD is generated when DNA is exposed to chemical carcinogens, such as vinyl chloride, or epoxyaldehydes that are produced by lipid peroxidation. POLI shows preferential dTMP incorporation opposite to a template EtAD, but can also erroneously incorporate dCMP although with four times lower efficiency (Nair et al. 2006).
Inputs: POLI:REV1:POLZ:MonoUb:K164-PCNA:RPA:RFC:EtAD-DNA Template,Gamma-HOPdG-DNA Template + dNTP
Outputs: PPi + POLI:REV1:POLZ:MonoUb:K164-PCNA:RPA:RFC:(EtAD:T)-DNA Template,(Gamma-HOPdG:C)-DNA Template
Location: nucleoplasm
Catalysed by: POLI:REV1:POLZ:MonoUb:K164-PCNA:RPA:RFC:EtAD-DNA Template,Gamma-HOPdG-DNA Template, DNA-directed DNA polymerase activity (active unit: POLI) (EC 2.7.7.7)
Where:
  dNTP = 2'-deoxyribonucleoside triphosphate
  POLI:REV1:POLZ:MonoUb:K164-PCNA:RPA:RFC:(EtAD:T)-DNA Template,(Gamma-HOPdG:C)-DNA Template = complex of POLI:Mg2+, MonoUb:K164-PCNA:RPA:RFC:(EtAD:T)-DNA Template,(Gamma-HOPdG:C)-DNA Template, POLZ, REV1
  MonoUb:K164-PCNA:RPA:RFC:(EtAD:T)-DNA Template,(Gamma-HOPdG:C)-DNA Template = complex of (EtAD:T)-DNA Template,(Gamma-HOPdG:C)-DNA Template, MonoUb:K164-PCNA:RPA:RFC
  (EtAD:T)-DNA Template,(Gamma-HOPdG:C)-DNA Template = any of (EtAD:T)-DNA Template, (Gamma-HOPdG:C)-DNA Template
PMID: 16819516, 15199127, 15254543
Followed by: step 3

Reaction 3: POLZ elongates POLI-incorporated dNMP
After it incorporates a dNMP opposite to a damaged template base, DNA polymerase iota (POLI) is unable to efficiently elongate the DNA strand further. The elongation step is performed by the DNA polymerase zeta complex (POLZ), composed of REV3L and MAD2L2 subunits (Johnson et al. 2000). POLK has also been implicated in the elongation step (Washington et al. 2004).
Inputs: POLI:REV1:POLZ:MonoUb:K164-PCNA:RPA:RFC:(EtAD:T)-DNA Template,(Gamma-HOPdG:C)-DNA Template + 10 dNTP
Outputs: 10 PPi + POLI:MonoUb:K164-PCNA:RPA:RFC:(EtAD:T-mispaireddNMPs)-DNA Template,(Gamma-HOPdG:C-mispaireddNMPs)-DNA Template + POLZ + REV1
Location: nucleoplasm
Catalysed by: POLI:REV1:POLZ:MonoUb:K164-PCNA:RPA:RFC:(EtAD:T)-DNA Template,(Gamma-HOPdG:C)-DNA Template, DNA-directed DNA polymerase activity (active unit: POLZ) (EC 2.7.7.7)
Where:
  POLI:MonoUb:K164-PCNA:RPA:RFC:(EtAD:T-mispaireddNMPs)-DNA Template,(Gamma-HOPdG:C-mispaireddNMPs)-DNA Template = complex of POLI:Mg2+, MonoUb:K164-PCNA:RPA:RFC:(EtAD:T-mispaireddNMPs)-DNA Template,(Gamma-HOPdG:C-mispaireddNMPs)-DNA Template
  MonoUb:K164-PCNA:RPA:RFC:(EtAD:T-mispaireddNMPs)-DNA Template,(Gamma-HOPdG:C-mispaireddNMPs)-DNA Template = complex of MonoUb:K164-PCNA:RPA:RFC, (EtAD:T-mispaireddNMPs)-DNA Template,(Gamma-HOPdG:C-mispaireddNMPs)-DNA Template
  (EtAD:T-mispaireddNMPs)-DNA Template,(Gamma-HOPdG:C-mispaireddNMPs)-DNA Template = any of (EtAD:T-mispaireddNMPs)-DNA Template, (Gamma-HOPdG:C-mispaireddNMPs)-DNA Template
PMID: 15199127, 10984059
Leads on, in another pathway, to: TRIM25 binds monoUb:164-PCNA; Termination of translesion DNA synthesis

Participating genes (17): MAD2L2, PCNA, POLI, REV1, REV3L, RFC1, RFC2, RFC3, RFC4, RFC5, RPA1, RPA2, RPA3, RPS27A, UBA52, UBB, UBC

These steps make up the pathway: Translesion synthesis by POLI
Reactome R-HSA-5656121; GO: error-prone translesion synthesis (GO:0042276)

Part of: Translesion synthesis by Y family DNA polymerases bypasses lesions on DNA template

DNA polymerase iota (POLI) is a Y family DNA polymerase with an active site that favours Hoogsteen base pairing instead of Watson-Crick base pairing. POLI-mediated Hoogsteen base pairing and rotation of template purines from anti to syn conformation serves as a mechanism to displace adducts on template G or template A that interfere with DNA replication, or to allow base pairing of damaged purines with a disrupted Watson-Crick edge but an intact Hoogsteen edge (Nair et al. 2004, Nair et al. 2006).
POLI is recruited to DNA damage sites through its interaction with PCNA and REV1. POLI contains a PIP box and two UBMs (ubiquitin binding motifs) that are responsible for POLI binding to monoubiquitinated PCNA (MonoUb:K164-PCNA) (Bienko et al. 2005, Haracska et al. 2005, Bomar et al. 2010). The interaction between POLI and the C-terminus of REV1 is evolutionarily conserved (Kosarek et al. 2003, Guo et al. 2003, Ohashi et al. 2004).
After it incorporates a dNMP opposite to damaged template base, POLI is unable to efficiently elongate the DNA strand further. The elongation step is performed by the polymerase zeta complex (POLZ), composed of REV3L and MAD2L2 subunits (Johnson et al. 2000). The involvement of REV1 and POLZ in POLI-mediated translesion DNA synthesis (TLS) suggests that POLI forms a quaternary complex with REV1 and POLZ, as shown for POLK and proposed for other Y family DNA polymerases (Xie et al. 2012).
PMID: 16819516, 14657033, 23143872, 20159559, 18242152, 15254543, 16357261, 15189446, 10984059, 15657443